Caption: Simplified schematic diagram of crucial immune cells and mediators involved in inflammatory response system (IRS) and compensatory immune response system (CIRS) pathways in major depression. IRS pathway includes: 1. activated M1 macrophages releasing interleukin (IL)-1β, IL-6 associated with soluble IL-6 receptor (sIL-6R), tumor necrosis factor α (TNF-α); 2. activated T helper 1 cells (Th1) releasing IFN-γ; and 3. activated Th17 cells releasing IL-17. CIRS pathway consists of: 1. activated M2 macrophages releasing IL-10; 2. activated Th2 cells releasing IL-4; and 3. activated T regulatory (Treg) cells releasing IL-10. Other markers involved in CIRS pathway include soluble cytokine receptors (sIL-2R, sTNF-R1, sTNF-R2) and soluble IL-1 receptor antagonist (sIL-1RA). Macrophages and T-lymphocytes interplay with each other and can drive their polarization. More specifically, Th cells (Th1, Th2, Th17) drive the polarization of M0 to M1 and/or M2 macrophages. Moreover, Th1 cells bi-directionally interact with M1, while Th2 and Treg cells with M2.
Paper: Evaluation of Inflammatory Response System (IRS) and Compensatory Immune Response System (CIRS) in Adolescent Major Depression. Nikola Ferencova, et al. J Inflamm Res. 2022;15:5959-5976. PMC9596279, F1
Pathway figure: Evaluation of Inflammatory Response System (IRS) and Compensatory Immune Response System (CIRS) in Adolescent Major Depression
